THOC2 (THO complex 2)
Signalling relations curated in SPIKE. Organism: Homo sapiens.

Interacts with: AHSA1 [PMID 17474147]; CYCS (IP) [PMID 16713569]; CRK [PMID 17474147]